Pathway figure: Cordyceps militaris Modulates Intestinal Barrier Function and Gut Microbiota in a Pig Model
Paper: Cordyceps militaris Modulates Intestinal Barrier Function and Gut Microbiota in a Pig Model. Hongmei Zheng, et al. Front Microbiol. 2022;13:810230. PMC8969440, F7
Automatic matches of the figure's words to Homo sapiens gene names (unchecked): TLR4, TIRAP, MYD88, TRAF6

Caption: Proposed model of the effects of CM on intestinal barrier function and gut microbiota of pigs. Diagram showing the effects of CM on the intestinal physical barrier, biochemical barrier, immunological barrier, and gut microbiota. Mechanistically, CM may inhibit inflammation via the TLR4/MyD88/NF-κB signaling pathway.
